TRIM7 (Homo sapiens): relations recorded in Comparative Toxicogenomics Database
This database curates links between chemicals and genes. Its gene-to-gene pairs are inferred by rule, often only because both genes are linked to the same chemical, so the cited papers may not show a direct effect.

TRIM7 controls expression of RNF187 [PMID 25851810].
TRIM7 is affected by Copper [PMID 20971185]; N(alpha)-methyl-L-tryptophan [PMID 31054353]; aflatoxin B1 [PMID 27153756]; benzo[a]pyrene [PMID 19770486, 22316170, 27901495]; carcinogenic agent [PMID 22269147]; entinostat [PMID 27188386]; hydrogen peroxide [PMID 20044591]; mutagen [PMID 22269147]; silicon dioxide [PMID 25895662]; valproic acid [PMID 19101580, 23179753, 25979313].